4-Aminophenylalanine
KEGG compound C12033
Also called: p-Aminophenylalanine

Properties
* Formula: C9H12N2O2
* Exact mass: 180.0899
* Mol weight: 180.2038

Cross-references
* CAS: 2410-24-4
* PubChem: 14188
* ChEBI: 29737
* PDB-CCD: HOX[PDBj]
* NIKKAJI: J310.961E
